adenosine 5'-monophosphate(2-) (Homo sapiens): relations recorded in HumanCyc
Pathway Commons derived these pairs by rule from the database's reactions. Any PMIDs belong to those reactions, and may not test the pair.

adenosine 5'-monophosphate(2-) is produced from (25R)-3alpha,7alpha,12alpha-trihydroxy-5beta-cholestan-26-oate; (25R)-3alpha,7alpha-dihydroxy-5beta-cholestan-26-oate; (4Z,7Z,10Z,13Z,16Z,19Z)-docosahexaenoate; 2-ammonio-2-deoxy-D-glucopyranose; ADP(3-) [PMID 211388, 2542324, 5484814, 6182143, 10215863, 10400613 and 8 more]; ADP-D-ribose(2-) [PMID 12427752, 12948489, 17052728, 18462755, 21389046, 25692488]; ADP-sugar; ATP(4-); D-glucopyranose; FAD(3-) [PMID 8001561]; NADH(2-); P(1),P(3)-bis(5'-adenosyl) triphosphate(4-); acetoacetate [PMID 7061490, 12623130, 20102333, 23396451]; adenosine 3',5'-bismonophosphate(4-) [PMID 10224133, 23479625]; ammonia; ammonium [PMID 23169644, 23468660, 23486472]; malonate(2-); omega-hydroxytriacontanoate; water.
adenosine 5'-monophosphate(2-) is used to produce IMP(2-) [PMID 1429593, 9857047]; ammonium [PMID 1429593, 9857047]; nucleoside 5'-diphosphate(3-).
adenosine 5'-monophosphate(2-) reacts with nucleoside 5'-triphoshate.